gpx4b (ZFIN:ZDB-GENE-030410-3)
Organism: Danio rerio
Type: Gene Ontology causal activity model

Annotated activities:
- gpx4b acts causally upstream of or within negative regulation of Wnt signaling pathway [mutant phenotype: PMID 28302747]